Organism: Pseudomonas aeruginosa PAO1
Source: CollecTF

Activated targets (1):
- PA4878, transcriptional regulator: site TGACCTTGCCCCAGGGGCAATCCGTAGT at NC_002516.2:5473709-5473736, Beta-gal reporter assay, ChIP-PCR, EMSA, Motif-discovery, Site directed mutagenesis, Visual sequence inspection, PMID 24612375

Regulon: BrlR regulon
Regulator gene: Q9HUT5, transcriptional regulator
